Organism: Nitratidesulfovibrio vulgaris (strain DSM 19637 / Miyazaki F) (Desulfovibrio vulgaris)

Sub-pathway: (S)-tetrahydrodipicolinate from L-aspartate
Step 3 of 4: 4-hydroxy-tetrahydrodipicolinate synthase, gene dapA (DvMF_0562), UniProt B8DKU0, EC 4.3.3.7
  L-aspartate 4-semialdehyde + pyruvate = (2S,4S)-4-hydroxy-2,3,4,5-tetrahydrodipicolinate + H2O + H(+) [RHEA:34171]
  Location: Cytoplasm
  Evidence for the pathway: by sequence model
Step 4 of 4: 4-hydroxy-tetrahydrodipicolinate reductase, gene dapB (DvMF_0450), UniProt B8DJT5, EC 1.17.1.8
  (S)-2,3,4,5-tetrahydrodipicolinate + NAD(+) + H2O = (2S,4S)-4-hydroxy-2,3,4,5-tetrahydrodipicolinate + NADH + H(+) [RHEA:35323]
  (S)-2,3,4,5-tetrahydrodipicolinate + NADP(+) + H2O = (2S,4S)-4-hydroxy-2,3,4,5-tetrahydrodipicolinate + NADPH + H(+) [RHEA:35331]
  Location: Cytoplasm
  Function: Catalyzes the conversion of 4-hydroxy-tetrahydrodipicolinate (HTPA) to tetrahydrodipicolinate.
  Evidence for the pathway: by sequence model

Sub-pathway: LL-2,6-diaminopimelate from (S)-tetrahydrodipicolinate (aminotransferase route)
Step 1 of 1: LL-diaminopimelate aminotransferase, gene dapL (DvMF_0361), UniProt B8DJJ6, EC 2.6.1.83
  (2S,6S)-2,6-diaminopimelate + 2-oxoglutarate = (S)-2,3,4,5-tetrahydrodipicolinate + L-glutamate + H2O + H(+) [RHEA:23988]
  Cofactors: pyridoxal 5'-phosphate
  Evidence for the pathway: by sequence model

Pathway: L-lysine biosynthesis via DAP pathway (amino-acid biosynthesis) in Nitratidesulfovibrio vulgaris (strain DSM 19637 / Miyazaki F) (Desulfovibrio vulgaris).
